BioModels BIOMD0000000427: Bianconi2012 - EGFR and IGF1R pathway in lung cancer

Organism: Homo sapiens
Publication: PMID 21620944
Annotated as: GO:0048009, GO:0007173, PW:0000703, GO:0070372, GO:0014066, DOID:3908

Bianconi2012 - EGFR and IGF1R pathway in lung cancer
EGFR and IGF1R pathways play a key role in various human cancers and are crucial for tumour transformation and survival of malignant cells. High EGFR and IGF1R expression and activity has been associated with multiple aspects of cancer progression including tumourigenesis, metastasis, resistance to chemotherapeutics and other molecularly targeted drugs. Here, the biological relationship between the proteins involved in EGFR and IGF1R pathways and the downstream MAPK and PIK3 networks has been modelled to study the time behaviour of the overall system, and the functional interdependencies among the receptors, the proteins and kinases involved.
This model is described in the article:
Computational model of EGFR and IGF1R pathways in lung cancer: a Systems Biology approach for Translational Oncology.
Bianconi F, Baldelli E, Ludovini V, Crinò L, Flacco A, Valigi P.
Biotechnol Adv. 2012 Jan-Feb;30(1):142-53.
Abstract:
In this paper we propose a Systems Biology approach to understand the molecular biology of the Epidermal Growth Factor Receptor (EGFR, also known as ErbB1/HER1) and type 1 Insulin-like Growth Factor (IGF1R) pathways in non-small cell lung cancer (NSCLC). This approach, combined with Translational Oncology methodologies, is used to address the experimental evidence of a close relationship among EGFR and IGF1R protein expression, by immunohistochemistry (IHC) and gene amplification, by in situ hybridization (FISH) and the corresponding ability to develop a more aggressive behavior. We develop a detailed in silico model, based on ordinary differential equations, of the pathways and study the dynamic implications of receptor alterations on the time behavior of the MAPK cascade down to ERK, which in turn governs proliferation and cell migration. In addition, an extensive sensitivity analysis of the proposed model is carried out and a simplified model is proposed which allows us to infer a similar relationship among EGFR and IGF1R activities and disease outcome.

Compartments: cell_nsclc (size 1) BTO:0002058

Species
- EGFR_active: initial 8000; UniProt Q504U8
- D_SOS: initial 120000; UniProt Q07889 SOS1
- A_SOS: initial 0; UniProt Q07889 SOS1
- Raf: initial 120000; UniProt P04049 RAF1
- Ras_active: initial 0; UniProt P62070 RRAS2
- Mek_active: initial 0; UniProt Q02750 MAP2K1
- ERK: initial 600000; UniProt P27361 MAPK3
- ERK_active: initial 0; UniProt P27361 MAPK3
- IGFR_active: initial 800; UniProt Q9H665 IGFLR1
- PI3KCA: initial 120000; UniProt O00443 PIK3C2A
- PI3KCA_active: initial 0; UniProt O00443 PIK3C2A
- AKT_active: initial 0; UniProt P31751 AKT2
- AKT: initial 600000; UniProt P31751 AKT2. The initial concentration of AKT has been corrected from 120000 to 600000 after refering the matlab file
- PP2A: initial 120000; GO:0000159
- Ras: initial 120000; UniProt P62070 RRAS2
- Raf_active: initial 0; UniProt P04049 RAF1
- Mek: initial 600000; UniProt Q02750 MAP2K1
- RasGapActive: initial 120000; UniProt P62070 RRAS2
- RafPP: initial 120000; UniProt P04049 RAF1
- P90RskInactive: initial 120000; UniProt Q9UK32 RPS6KA6
- P90Rsk_Active: initial 0; UniProt Q9UK32 RPS6KA6

Reactions
1. SOS conformational activation: D_SOS + EGFR_active => A_SOS + EGFR_active
   modifiers: EGFR_active, D_SOS
   rate = k_SOS_E * EGFR_active * D_SOS^n_SOS / (KM_SOS_E^n_SOS + D_SOS^n_SOS)
   with k_SOS_E = 694.731, n_SOS = 1, KM_SOS_E = 6.08607e+06
2. kRas Activation: A_SOS + Ras => Ras_active + A_SOS
   modifiers: A_SOS, Ras
   rate = A_SOS * k_Ras_SOS * Ras^n_Ras_SOS / (KM_Ras_SOS^n_Ras_SOS + Ras^n_Ras_SOS)
   with k_Ras_SOS = 32.344, n_Ras_SOS = 1, KM_Ras_SOS = 35954.3
3. EGFR degradation: EGFR_active => (nothing)
   modifier: EGFR_active
   rate = gamma_EGFR * EGFR_active
4. ERK activation by Mek: ERK + Mek_active => ERK_active + Mek_active
   modifiers: Mek_active, ERK
   rate = Mek_active * k_ERK_MekActive * ERK / (KM_ERK_MekActive + ERK)
   with k_ERK_MekActive = 9.85367, KM_ERK_MekActive = 1.00734e+06
5. SOS deactivation by P90: P90Rsk_Active + A_SOS => D_SOS + P90Rsk_Active
   modifiers: P90Rsk_Active, A_SOS
   rate = P90Rsk_Active * k_D_SOS_P90Rsk * A_SOS^n_D_SOS / (KM_D_SOS_P90Rsk^n_D_SOS + A_SOS^n_D_SOS)
   with k_D_SOS_P90Rsk = 161197, n_D_SOS = 1, KM_D_SOS_P90Rsk = 896896
6. SOS activation by IGF: IGFR_active + D_SOS => A_SOS + IGFR_active
   modifiers: IGFR_active, D_SOS
   rate = IGFR_active * k_A_SOS_I * D_SOS^n_A_SOS_I / (KM_A_SOS_I^n_A_SOS_I + D_SOS^n_A_SOS_I)
   with k_A_SOS_I = 500, n_A_SOS_I = 1, KM_A_SOS_I = 100000
7. PI3KCA activation by IGF1R: PI3KCA + IGFR_active => PI3KCA_active + IGFR_active
   modifiers: IGFR_active, PI3KCA
   rate = IGFR_active * k_PI3K_IGF1R * PI3KCA^n_PI3K_I / (KM_PI3K_IGF1R^n_PI3K_I + PI3KCA^n_PI3K_I)
   with k_PI3K_IGF1R = 10.6737, n_PI3K_I = 1, KM_PI3K_IGF1R = 184912
8. PI3KCA activation by EGF: PI3KCA + EGFR_active => PI3KCA_active + EGFR_active
   modifiers: EGFR_active, PI3KCA
   rate = EGFR_active * k_PI3K_EGF1R * EGFR_active * PI3KCA^n_PI3K_E / (KM_PI3K_EGF1R^n_PI3K_E + PI3KCA^n_PI3K_E)
   with k_PI3K_EGF1R = 10.6737, n_PI3K_E = 1, KM_PI3K_EGF1R = 184912
9. Akt activation by PI3KCA: AKT + PI3KCA_active => AKT_active + PI3KCA_active
   modifiers: PI3KCA_active, AKT
   rate = PI3KCA_active * k_AKT_PI3K * AKT^n_AKT_PI3K / (KM_AKT_PI3K^n_AKT_PI3K + AKT^n_AKT_PI3K)
   with k_AKT_PI3K = 0.0566279, n_AKT_PI3K = 1, KM_AKT_PI3K = 653951
10. Akt deactivation: AKT_active => AKT
   modifier: AKT_active
   rate = kd_AKT * AKT_active
   with kd_AKT = 0.005
11. ERK deactivation by PP2A: ERK_active + PP2A => ERK + PP2A
   modifiers: PP2A, ERK_active
   rate = PP2A * k_ERKactive_PP2A * ERK_active^n_ERKactive_PP2A / (KM_ERKactive_PP2A^n_ERKactive_PP2A + ERK_active^n_ERKactive_PP2A)
   with k_ERKactive_PP2A = 8.8912, n_ERKactive_PP2A = 1, KM_ERKactive_PP2A = 3.49649e+06
12. PI3KCA activation by kRas: PI3KCA + Ras_active => PI3KCA_active + Ras_active
   modifiers: Ras_active, PI3KCA
   rate = Ras_active * k_PI3K_Ras * PI3KCA^n_PI3K_Ras / (KM_PI3K_Ras^n_PI3K_Ras + PI3KCA^n_PI3K_Ras)
   with k_PI3K_Ras = 0.0771067, n_PI3K_Ras = 1, KM_PI3K_Ras = 272056
13. Raf activation by kRas: Ras_active + Raf => Raf_active + Ras_active
   modifiers: Ras_active, Raf
   rate = Ras_active * k_Raf_RasActive * Raf^n_Raf_RasActive / (KM_Raf_RasActive + Raf^n_Raf_RasActive)
   with k_Raf_RasActive = 0.884096, n_Raf_RasActive = 1, KM_Raf_RasActive = 62464.6
14. Mek activation by Raf: Raf_active + Mek => Mek_active + Raf_active
   modifiers: Raf_active, Mek
   rate = Raf_active * k_Mek_PP2A * Mek^n_Mek_PP2A / (KM_MekPP2A^n_Mek_PP2A + Mek^n_Mek_PP2A)
   with k_Mek_PP2A = 185.759, n_Mek_PP2A = 1, KM_MekPP2A = 4.76835e+06
15. Raf deactivation by Akt: AKT_active + Raf_active => Raf + AKT_active
   modifiers: AKT_active, Raf_active
   rate = AKT_active * k_Raf_AKT * Raf_active^n_Raf_AKT / (KM_Raf_AKT^n_Raf_AKT + Raf_active^n_Raf_AKT)
   with k_Raf_AKT = 15.1212, n_Raf_AKT = 1, KM_Raf_AKT = 119355
16. Ras deactivation by RasGab: RasGapActive + Ras_active => Ras + RasGapActive
   modifiers: RasGapActive, Ras_active
   rate = RasGapActive * k_RasActiveRasGap * Ras_active^n_RasActiveRasGap / (KM_RasActiveRasGap^n_RasActiveRasGap + Ras_active^n_RasActiveRasGap)
   with k_RasActiveRasGap = 1509.36, n_RasActiveRasGap = 1, KM_RasActiveRasGap = 1.43241e+06
17. Mek deactivation by PP2A: PP2A + Mek_active => Mek + PP2A
   modifiers: PP2A, Mek_active
   rate = PP2A * k_MekActivePP2A * Mek_active^n_MekActivePP2A / (KM_MekActivePP2A^n_MekActivePP2A + Mek_active^n_MekActivePP2A)
   with k_MekActivePP2A = 2.83243, n_MekActivePP2A = 1, KM_MekActivePP2A = 518753
18. IGFR active degradation: IGFR_active => (nothing)
   modifier: IGFR_active
   rate = gamma_IGFR * IGFR_active
19. PI3KCA deactivation: PI3KCA_active => PI3KCA
   modifier: PI3KCA_active
   rate = kd_PI3K_a * PI3KCA_active
20. Raf deactivation by RafPP: RafPP + Raf_active => Raf + RafPP
   modifiers: RafPP, Raf_active
   rate = RafPP * k_RasActive_RafPP * Raf_active^n_RasActive_RafPP / (KM_RasActive_RafPP^n_RasActive_RafPP + Raf_active^n_RasActive_RafPP)
   with k_RasActive_RafPP = 0.126329, n_RasActive_RafPP = 1, KM_RasActive_RafPP = 1061.71
21. P90 activation by ERK: P90RskInactive + ERK_active => P90Rsk_Active + ERK_active
   modifiers: ERK_active, P90RskInactive
   rate = ERK_active * k_P90Rsk_ERKActive * P90RskInactive / (KM_P90Rsk_ERKActive + P90RskInactive)
22. P90 deactivation: P90Rsk_Active => P90RskInactive
   modifier: P90Rsk_Active
   rate = kd_P90Rsk * P90Rsk_Active
   with kd_P90Rsk = 0.005

Parameters
gamma_IGFR = 0.02; kd_PI3K_a = 0.005; k_P90Rsk_ERKActive = 0.0213697; KM_P90Rsk_ERKActive = 763523; gamma_EGFR = 0.02